iEcHS_1320: tRNA Charging
Organism: Escherichia coli HS
22 reactions and 23 genes.

reaction | equation | compartment | EC | gene rule | PMID
Alanyl-tRNA synthetase | L-Alanine + ATP + TRNA(Ala) => L-Alanyl-tRNA(Ala) + AMP + Diphosphate | cytosol | 6.1.1.7 | alaS [EcHS_A2833] | -
Arginyl-tRNA synthetase | L-Arginine + ATP + TRNA(Arg) => AMP + L-Arginyl-tRNA(Arg) + Diphosphate | cytosol | 6.1.1.19 | argS [EcHS_A1971] | -
Asparaginyl-tRNA synthetase | L-Asparagine + ATP + TRNA Asn => AMP + L-Asparaginyl-tRNA(Asn) + Diphosphate | cytosol | 6.1.1.22 | asnS [EcHS_A1038] | -
Aspartyl-tRNA synthetase | L-Aspartate + ATP + TRNA(Asp) => AMP + L-Aspartyl-tRNA(Asp) + Diphosphate | cytosol | 6.1.1.12, 6.1.1.23 | aspS [EcHS_A1959] | -
Cysteinyl-tRNA synthetase | ATP + L-Cysteine + TRNA(Cys) => AMP + L-Cysteinyl-tRNA(Cys) + Diphosphate | cytosol | 6.1.1.16, 6.1.1.15 | cysS [EcHS_A0601] | -
Glutaminyl-tRNA synthetase | ATP + L-Glutamine + TRNA(Gln) => AMP + L-Glutaminyl-tRNA(Gln) + Diphosphate | cytosol | 6.1.1.18 | glnS [EcHS_A0725] | -
Glycyl-tRNA synthetase | ATP + Glycine + TRNA(Gly) => AMP + Glycyl-tRNA(Gly) + Diphosphate | cytosol | 6.1.1.14 | glyS [EcHS_A3761] and glyQ [EcHS_A3762] | -
Histidyl-tRNA synthetase | ATP + L-Histidine + TRNA(His) => AMP + L-Histidyl-tRNA(His) + Diphosphate | cytosol | 6.1.1.21 | hisS [EcHS_A2665] | -
Isoleucyl-tRNA synthetase | ATP + L-Isoleucine + TRNA(Ile) => AMP + L-Isoleucyl-tRNA(Ile) + Diphosphate | cytosol | 6.1.1.5 | ileS [EcHS_A0028] | -
Leucyl-tRNA synthetase | ATP + L-Leucine + TRNA(Leu) => AMP + L-Leucyl-tRNA(Leu) + Diphosphate | cytosol | 6.1.1.4 | leuS [EcHS_A0694] | -
Lysyl-tRNA synthetase | ATP + L-Lysine + TRNA(Lys) => AMP + L-Lysine-tRNA (Lys) + Diphosphate | cytosol | 6.1.1.6 | lysS2 [EcHS_A3049] | -
Methionyl-tRNA synthetase | ATP + L-Methionine + TRNA(Met) => AMP + L-Methionyl-tRNA (Met) + Diphosphate | cytosol | 6.1.1.10 | metG [EcHS_A2249] | -
Methionyl-tRNA formyltransferase | 10-Formyltetrahydrofolate + L-Methionyl-tRNA (Met) => N-Formylmethionyl-tRNA + H+ + 5,6,7,8-Tetrahydrofolate | cytosol | 2.1.2.9 | fmt [EcHS_A3481] | -
Phenylalanyl-tRNA synthetase | ATP + L-Phenylalanine + TRNA(Phe) => AMP + L-Phenylalanyl-tRNA(Phe) + Diphosphate | cytosol | 6.1.1.20 | pheT [EcHS_A1793] and pheS [EcHS_A1794] | -
Prolyl-tRNA synthetase | ATP + L-Proline + TRNA(Pro) => AMP + Diphosphate + L-Prolyl-tRNA(Pro) | cytosol | 6.1.1.15 | proS [EcHS_A0198] | -
Tryptophanyl-tRNA synthetase | ATP + TRNA(Trp) + L-Tryptophan => AMP + Diphosphate + L-Tryptophanyl-tRNA(Trp) | cytosol | 6.1.1.2 | trpS [EcHS_A3580] | -
Threonyl-tRNA synthetase | ATP + L-Threonine + TRNA(Thr) => AMP + Diphosphate + L-Threonyl-tRNA(Thr) | cytosol | 6.1.1.3 | thrS [EcHS_A1800] | -
Tyrosyl-tRNA synthetase | ATP + TRNA(Tyr) + L-Tyrosine => AMP + Diphosphate + L-Tyrosyl-tRNA(Tyr) | cytosol | 6.1.1.1 | tyrS [EcHS_A1713] | -
Valyl-tRNA synthetase | ATP + TRNA(Val) + L-Valine => AMP + Diphosphate + L-Valyl-tRNA(Val) | cytosol | 6.1.1.9 | valS [EcHS_A4514] | -
Seryl-tRNA synthetase | ATP + L-Serine + TRNA(Ser) => AMP + Diphosphate + L-Seryl-tRNA(Ser) | cytosol | 6.1.1.11 | serS [EcHS_A0998] | -
Seryl-tRNA synthetase (selenocystein) | ATP + L-Serine + TRNA(SeCys) => AMP + Diphosphate + L-Seryl-tRNA(Sec) | cytosol | 6.1.1.11 | serS [EcHS_A0998] | -
Selenocysteine synthase | Selenophosphate + L-Seryl-tRNA(Sec) => H+ + Phosphate + L-Selenocysteinyl-tRNA(Sec) | cytosol | 2.9.1.1 | selA [EcHS_A3796] | -

Genes: alaS, argS, asnS, aspS, cysS, fmt, glnS, glyS, glyQ, hisS, ileS, leuS, lysS2, metG, pheT, pheS, proS, trpS, thrS, tyrS, selA, valS, serS